CDP-diacylglycerol degradation in Escherichia coli O139:H28 (strain E24377A / ETEC)

Class: Phospholipid metabolism

Sub-pathway: phosphatidate from CDP-diacylglycerol
Step 1 of 1: CDP-diacylglycerol pyrophosphatase, gene cdh (EcE24377A_4452), UniProt A7ZUD2, EC 3.6.1.26
  a CDP-1,2-diacyl-sn-glycerol + H2O = a 1,2-diacyl-sn-glycero-3-phosphate + CMP + 2 H(+) [RHEA:15221]
  Location: Cell inner membrane; Single-pass membrane protein
  Evidence for the pathway: by sequence model
